D-xylose degradation in Aspergillus niger

Class: Carbohydrate metabolism

Member: NAD(P)H-dependent D-xylose reductase xyrA, gene xyrA, UniProt Q9P8R5, EC 1.1.1.430, 1.1.1.431
  D-xylose + NADH + H(+) => xylitol + NAD(+) [RHEA:27441]
  D-xylose + NADPH + H(+) => xylitol + NADP(+) [RHEA:27445]
  Evidence for the pathway: experimental (PMID:10760176, PMID:33666344)
